Illustration of the major metabolic pathways and their metabolites contributing to altered epigenetic activities
The emerging intertwined activities of metabolism and epigenetics unveils culprits and prospects in cancer. Ayushi Verma, et al. Exp Mol Med. 2025 Sep;57(9). PMC12508213, F2

Several metabolites are cofactors or transient coenzymes (cosubstrates) to epigenetic enzymes, and several are inhibitors of their activities. The stars depicts major metabolic contributors in epigenetic regulation. Molecular abbreviations are NAMN Nicotinic acid mononucleotide, NaAD Nicotinic acid adenine dinucleotide, NMN Nicotinamide mononucleotide, NAD+ Nicotinamide adenine dinucleotide, NAM Nicotinamide, NR Nicotinamide riboside, MTHF Methylenetetrahydrofolate, THF Tetrahydrofolate, mC Methylated cytosine, H3me Methylated histone H3, H3ac Acetylated histone H3, HDAC Histone deacetylase, HAT Histone acetyltransferase, KDM Lysine demethylase, TET Methylcytosine dioxygenase, α-KG Alpha-ketoglutarate
